Curated chemical-gene interactions, Comparative Toxicogenomics Database
Organism: Rattus norvegicus

The compound results in increased expression of mRNA:
- Add3, Cck, Gabbr2, Gabrr2, Gp1bb, P2rx1, Srsf5, St14, Timp3 (PMID 19784758)
- Bdnf, Fos (PMID 17893397)
- Chrna6 (PMID 18977431)

The compound results in decreased activity of protein:
- Chrm1, Chrm2, Chrm3, Chrm4 (PMID 17666426)
- Ache (PMID 10918524)
- Bche (PMID 11405414)
- Gusb (PMID 3008131)

The compound affects the expression of mRNA:
- Add3, Cck, Srsf5, St14, Timp3 (PMID 19784758)
- Chrna7 (PMID 18977431)
- Ngf (PMID 17893397)

The compound results in decreased expression of mRNA:
- Add3, Cck, Srsf5, St14, Tgm1 (PMID 19784758)
- Bax, Tnf (PMID 29319433)

The compound results in increased activity of protein:
- Casp3, Casp9 (PMID 27941166)
- Cat (PMID 3975908)
- Gpt (PMID 20100039)
- Maoa (PMID 11495289)

The compound results in decreased expression of protein:
- Chrm1, Chrm2 (PMID 14746346)
- Chrm3 (PMID 30035273)

The compound affects the expression of protein:
- Gsr (PMID 18571824)
- Ngf (PMID 17893397)

The compound binds to protein:
- Ar (PMID 14565775)

The compound results in increased expression of protein:
- Bdnf (PMID 17893397)

Interactions in context:
- Atropine inhibits the reaction [the compound results in decreased activity of ACHE protein] (PMID 2241428)
- CYP2B1 protein affects the reaction [the compound results in decreased activity of ACHE protein] (PMID 11684353)
- CYP2B2 protein affects the reaction [the compound results in decreased activity of ACHE protein] (PMID 11684353)
- Glutathione inhibits the reaction [the compound results in decreased activity of ACHE protein] (PMID 20100039)
- Memantine inhibits the reaction [the compound results in decreased activity of ACHE protein] (PMID 2241428)
- [the compound co-treated with Chlorpyrifos] results in decreased activity of ACHE protein (PMID 11405414)
- [the compound co-treated with NADP] results in decreased activity of ACHE protein (PMID 11684353)
- [the compound co-treated with pralidoxime co-treated with Atropine] results in decreased expression of ACHE protein (PMID 17963125)
- [the compound co-treated with pralidoxime] results in decreased expression of ACHE protein (PMID 17963125)
- Phenobarbital inhibits the reaction [the compound results in decreased activity of ACHE protein] (PMID 11684353)
- [the compound co-treated with Chlorpyrifos] results in decreased activity of BCHE protein (PMID 11405414)
- [the compound co-treated with Diazinon] results in decreased activity of BCHE protein (PMID 11481665)
- [the compound co-treated with pralidoxime co-treated with Atropine] results in decreased expression of BCHE protein (PMID 17963125)
- [the compound co-treated with pralidoxime] results in decreased expression of BCHE protein (PMID 17963125)
- CYP2C11 protein results in increased metabolism of the compound (PMID 22271348)
- CYP3A23-3A1 protein results in increased metabolism of the compound (PMID 22271348)
- Glutathione inhibits the reaction [the compound results in increased activity of GPT protein] (PMID 20100039)

Effects on cell and tissue processes:
- the compound results in decreased cholinesterase activity, in Cerebral Cortex (PMID 30035273)
- the compound results in decreased cholinesterase activity, in Corpus Striatum (PMID 30035273)
- the compound results in decreased cholinesterase activity, in Hippocampus (PMID 30035273)
- the compound results in decreased cholinesterase activity, in Pons (PMID 30035273)
- the compound results in increased creatine biosynthetic process, in Plasma (PMID 29319433)
- the compound results in increased DNA modification, in Lymphocytes (PMID 27941166)
- the compound results in increased gluconeogenesis, in Plasma (PMID 29319433)
- the compound results in decreased glutathione biosynthetic process, in Kidney (PMID 29319433)
- the compound results in increased glutathione hydrolase activity, in Urine (PMID 29319433)
- Glutathione inhibits the reaction [the compound results in decreased glutathione peroxidase activity], in Liver (PMID 20100039)
- the compound results in decreased glutathione peroxidase activity, in Liver (PMID 20100039)
- the compound results in increased glutathione peroxidase activity, in Kidney (PMID 29319433)
- the compound inhibits the reaction [Oxotremorine results in increased G protein-coupled acetylcholine receptor signaling pathway], in Heart, Cell-Free System (PMID 11750078)
- Glutathione inhibits the reaction [the compound results in increased L-aspartate:2-oxoglutarate aminotransferase activity], in Plasma (PMID 20100039)
- the compound results in increased L-aspartate:2-oxoglutarate aminotransferase activity, in Plasma (PMID 20100039)
- the compound results in increased lipid oxidation, in Lymphocytes (PMID 27941166)
- [the compound results in increased lipid oxidation] which results in increased abundance of Thiobarbituric Acid Reactive Substances, in Lymphocytes (PMID 27941166)
- the compound results in increased negative regulation of urine volume, in Urinary Bladder (PMID 29319433)
- the compound results in increased peptidyl-cysteine modification, in Microsomes, Liver (PMID 22271348)
- [the compound results in increased peptidyl-cysteine modification] which results in increased expression of CYP3A23-3A1 protein modified form, in Microsomes, Liver (PMID 22271348)
- the compound results in increased positive regulation of cytolysis, in Lymphocytes (PMID 27941166)
- Glutathione inhibits the reaction [the compound results in decreased superoxide dismutase activity], in Liver (PMID 20100039)
- the compound results in decreased superoxide dismutase activity, in Liver (PMID 20100039)

Compound: Methyl Parathion (MeSH D008743)
